50S ribosomal protein L9 (rplI, PA4932)

Organism: Pseudomonas aeruginosa PAO1
Location: Cytoplasmic
General function: translation
Specific function: RNA binding, structural constituent of ribosome